Organism: Homo sapiens
Source: Ramilowski location, location

Members (17):
- CLCN3, CPE, CUZD1, DBH, ICA1, PTPRN2, RAB26, RPH3AL, SCG3, SCGN, SLC30A8, SNTB2, SPRED2, SYCN, SYTL4, TMED10, VAMP7

Category: secretory vesicle membrane